RNF11
Type: protein
Organism: Homo sapiens
Identifier: Q9Y3C5
Protein name: RING finger protein 11

Targets:
1. RNF11 up-regulates the activity of ITCH by binding. PMID 19131965
2. RNF11 up-regulates the activity of SMURF2 by binding. PMID 14755250
3. RNF11 destabilizes STAMBP by binding. PMID 14755250